Reaction: (R)-4,5-dihydro-2-(6-hydroxy-1,3-benzothiazol-2-yl)thiazole-4-carboxylate:CoA ligase (AMP-forming)
KEGG reaction R11926

[Equation]
ATP + L-Firefly luciferin + CoA <=> AMP + Diphosphate + L-Firefly luciferyl-CoA

[Compounds]
* ATP (C00002, C10H16N5O13P3)
* CoA (C00010, C21H36N7O16P3S)
* Diphosphate (C00013, H4P2O7)
* AMP (C00020, C10H14N5O7P)
* L-Firefly luciferin (C21771, C11H8N2O3S2)
* L-Firefly luciferyl-CoA (C21772, C32H42N9O18P3S3)

[Substrate-product pairs]
* CoA / L-Firefly luciferyl-CoA (RC00004)
* L-Firefly luciferin / L-Firefly luciferyl-CoA (RC01438)

[Enzymes]
* L-firefly luciferin---CoA ligase (EC 6.2.1.52)

[Cross-references]
* RHEA: 54751
